Relations of Homo sapiens UCKL1 in Comparative Toxicogenomics Database, through Pathway Commons

UCKL1 is affected by FR900359 [PMID 37730182]; acrylamide [PMID 32763439]; aristolochic acid A [PMID 33212167]; caffeine [PMID 35688186]; copper(II) sulfate [PMID 19549813]; cyclosporin A [PMID 25562108]; doxorubicin [PMID 29803840]; formaldehyde [PMID 23649840]; hydrogen peroxide [PMID 18951874]; obeticholic acid [PMID 27939613]; potassium dichromate [PMID 23718831]; toluene [PMID 26717081]; valproic acid [PMID 25979313, 29154799].